5'-acetylphosphoadenosine acetylhydrolase
KEGG reaction R00322

## Equation
Acetyl adenylate + H2O <=> AMP + Acetate

## Compounds
* H2O (C00001, H2O)
* AMP (C00020, C10H14N5O7P)
* Acetate (C00033, C2H4O2)
* Acetyl adenylate (C05993, C12H16N5O8P)

## Substrate-product pairs
* Acetate / Acetyl adenylate (RC00043)
* AMP / Acetyl adenylate (RC00070)

## Pathways
* Purine metabolism (map00230)

## Enzymes
* 5'-acylphosphoadenosine hydrolase (EC 3.6.1.20)
